Organism: Mus musculus
Assembly: Heteropentamer

Components:
1. Gabra6 (Gamma-aminobutyric acid receptor subunit alpha-6, UniProt P16305), 2 copies
2. Gabrd (Gamma-aminobutyric acid receptor subunit delta, UniProt P22933), 1 copy
3. Gabrb2 (Gamma-aminobutyric acid receptor subunit beta-2, UniProt P63137), 2 copies

Ligands: Gamma-aminobutyric acid (CHEBI:16865)
Rhea reactions: RHEA:29823
Evidence: biological system reconstruction evidence based on homology evidence used in manual assertion (ECO:0005610)
References: PMID 18790874, PMID 34417930

Complex: GABA-A receptor, alpha6-beta2-delta
Complex Portal accession: CPX-2987
Also called: GABA-A receptor alpha6-beta2-delta; Gamma-aminobutyric acid (GABA-A) receptor; GABRA6-GABRB2-GABRD receptor; GABA-A (a6-b2-d) receptor

Ligand-gated chloride channel which acts as the main driver of fast inhibitory neurotransmission in the nervous system. GABA (CHEBI:16865), the major inhibitory neurotransmitter in the vertebrate brain, mediates neuronal inhibition by binding to the GABA/benzodiazepine receptor and opening a chloride ion-selective pore. GABA-A receptors assemble in specific combinations of receptor subunits from a pool of nineteen in a cell-type specific manner, giving rise to receptors with distinct distributions and functions in both physiological and disease states. Their many allosteric sites, which bind compounds with anticonvulsant, anti-anxiety, analgesic, sedative and anaesthetic properties make GABA-A receptors attractive drug targets.

Properties: Receptor components comprise an extracellular domain (ECD) rich in beta-sheets, a transmembrane domain (TMD) consisting of four alpha helices, and two intracellular, unstructured loops; a short M1-2 and a longer M3-4 loop, connecting the alpha-helices. The ECDs harbor the sites for the natural agonist GABA and drugs, such as benzodiazepines, while the TMD hosts the binding site for allosteric modulators such as endogenous neurosteroids.

Gene Ontology: GABA-A receptor complex (GO:1902711); chloride channel activity (GO:0005254); GABA-A receptor activity (GO:0004890); neurotransmitter receptor activity (GO:0030594); gamma-aminobutyric acid signaling pathway (GO:0007214)